Organism: Escherichia coli K-12 MG1655
General function: cell outer membrane
Specific function: Required for bacteriophage N4 adsorption. Serves as the phage receptor.

Gene Ontology:
Function: cell outer membrane

Protein: Bacteriophage N4 adsorption protein A (nfrA, b0568, UniProt P31600)